Organism: Mus musculus

Ligands in cell-cell communication lists:
- Ntn1 (Netrin-1): listed by Baccin 2020, Cain 2020, CellChatDB v2, CellTalkDB, ConnectomeDB2025, LIANA mouse consensus, NicheNet v1, OmniPath ligrecextra, Skelly 2018; Netrin signalling; cell-cell contact; inferred from the human pair; predicted; secreted ligand; curators' verdict: not expressed; PMID 22685302, 28245592, 9126742
- Ntn4 (Netrin-4): listed by Baccin 2020, Cain 2020, ConnectomeDB2025, LIANA mouse consensus, NicheNet v1, OmniPath ligrecextra, Skelly 2018; inferred from the human pair; secreted ligand; curators' verdict: not expressed; PMID 17174565
- Flrt2 (Leucine-rich repeat transmembrane protein FLRT2): listed by CellChatDB v2, ConnectomeDB2025; UNC5 signalling; cell-cell contact; PMID 27091502, 26633812
- Ntn3 (Netrin-3): listed by ConnectomeDB2025, NicheNet v1; inferred from the human pair; predicted; PMID 10366627
- Flrt1 (Leucine-rich repeat transmembrane protein FLRT1): listed by CellChatDB v2; UNC5 signalling; cell-cell contact; PMID 27091502
- Flrt3 (Leucine-rich repeat transmembrane protein FLRT3): listed by CellChatDB v2; UNC5 signalling; cell-cell contact; PMID 27091502

Receptor: Unc5a
Protein name: Netrin receptor UNC5A